Auxin biosynthesis in Agrobacterium tumefaciens (strain 15955)

Class: Plant hormone metabolism

Member: Indoleacetamide hydrolase, gene tms2, UniProt P0A2X2, EC 3.5.1.-
  Function: Hydrolyzes indole-3-acetamide (IAM) into indole-3-acetic acid (IAA).
